MIBiG BGC0001960: hiroshidine

Organism: Streptomyces hiroshimensis (NCBI taxon 66424)
Biosynthetic class: PKS
Locus: MH743143.1
Annotation: completeness unknown, quality questionable.

Compounds
hiroshidine

Genes, in cluster order
hrsA1 (QBK46619.1; 322 aa, - strand): HrsA1. predicted role: biosynthetic, additional; domain order NAD_binding_4
hrsB (QBK46620.1; 359 aa, - strand): HrsB. predicted role: biosynthetic, additional; domains NTP_transf_3
hrsC (QBK46621.1; 284 aa, + strand): HrsC. predicted role: biosynthetic, additional; domain order oMT
hrsD (QBK46622.1; 365 aa, + strand): HrsD. predicted role: biosynthetic, additional; domains MGT
hrsE (QBK46623.1; 385 aa, + strand): HrsE. predicted role: biosynthetic, additional; domain order Aminotran_5
hrsF1 (QBK46624.1; 421 aa, + strand): HrsF1
hrsA2 (QBK46625.1; 436 aa, + strand): HrsA2
hrsA3 (QBK46626.1; 351 aa, + strand): HrsA3. predicted role: biosynthetic, additional
hrsA4 (QBK46627.1; 432 aa, + strand): HrsA4. predicted role: biosynthetic, additional; domains DegT_DnrJ_EryC1
hrsG (QBK46628.1; 380 aa, + strand): HrsG. predicted role: biosynthetic, additional
hrsH (QBK46629.1; 267 aa, - strand): HrsH. predicted role: regulatory
hrsI (QBK46630.1; 306 aa, - strand): HrsI1. predicted role: biosynthetic, additional
hrsJ (QBK46631.1; 291 aa, - strand): HrsJ. predicted role: biosynthetic, additional; domain order ACPS
hrsK1 (QBK46632.1; 590 aa, - strand): HrsK1. predicted role: biosynthetic, additional; domains Acyl-CoA_dh_1
hrsK2 (QBK46633.1; 142 aa, - strand): HrsK2
hrsI2 (QBK46634.1; 334 aa, - strand): HrsI2. predicted role: biosynthetic, additional; domain order Polyketide_cyc2
hrsL (QBK46635.1; 87 aa, - strand): HrsL. predicted role: biosynthetic, additional; domain order PP-binding
hrsM2 (QBK46636.1; 411 aa, - strand): HrsM2. predicted role: biosynthetic; domain order PKS_KS(Modular-KS)
hrsM1 (QBK46637.1; 422 aa, - strand): HrsM1. predicted role: biosynthetic; domain order PKS_KS(Iterative-KS)
hrsN (QBK46638.1; 409 aa, + strand): HrsN
hrsO (QBK46639.1; 166 aa, - strand): HrsO. predicted role: biosynthetic, additional
hrsK3 (QBK46640.1; 261 aa, + strand): HrsK3. predicted role: biosynthetic, additional; domain order PKS_KR
hrsK4 (QBK46641.1; 327 aa, + strand): HrsK4. predicted role: biosynthetic, additional
hrsP1 (QBK46642.1; 303 aa, + strand): HrsP1. predicted role: biosynthetic, additional; domain order PKS_ER
hrsQ (QBK46643.1; 217 aa, + strand): HrsQ
hrsF2 (QBK46644.1; 213 aa, + strand): HrsF2
hrsK5 (QBK46645.1; 602 aa, + strand): HrsK5. predicted role: biosynthetic, additional
hrsP2 (QBK46646.1; 328 aa, + strand): HrsP2. predicted role: biosynthetic, additional; domain order PKS_ER
hrsR (QBK46647.1; 201 aa, + strand): HrsR

References: PMID 30830740